Caption: (a) The genomic locations of the biotin biosynthesis genes are shown. The bioV gene is coloured red and the other genes are coloured black. (b) Scheme of the proposed H. pylori biotin synthesis pathway. FAS denotes the fatty acid synthesis cycle. Pimeloyl-ACP methyl ester can also be called methyl pimeloyl-ACP.
Paper: A Biotin Biosynthesis Gene Restricted to Helicobacter. Hongkai Bi, et al. Sci Rep. 2016;6:21162. PMC4751477, F1
Pathway figure: A Biotin Biosynthesis Gene Restricted to Helicobacter
